# Ephrin type-A receptor 10 (gene EPHA10, UniProt Q5JZY3, HMDBP09446, locus 1p34.3)

Organism: Homo sapiens
Type: enzyme
Location: Isoform 2:Secreted (Probable)
General function: Involved in ephrin receptor activity
Specific function: Receptor for members of the ephrin-A family. Binds to EFNA3, EFNA4 and EFNA5
Domains: SAM_1 (PF00536), Pkinase_Tyr (PF07714), Ephrin_lbd (PF01404), fn3 (PF00041)

## Associated metabolites
Adenosine triphosphate; ADP

## Gene Ontology
Component: integral to plasma membrane; integral to membrane; intrinsic to membrane; cell part; membrane part; membrane
Function: ephrin receptor activity; binding; transmembrane receptor protein tyrosine kinase activity; protein tyrosine kinase activity; protein kinase activity; adenyl nucleotide binding; catalytic activity; transferase activity; transferase activity, transferring phosphorus-containing groups; kinase activity; nucleoside binding; purine nucleoside binding; adenyl ribonucleotide binding; atp binding; protein binding
Process: signaling pathway; cell surface receptor linked signaling pathway; phosphorylation; phosphorus metabolic process; signaling; protein amino acid phosphorylation; cellular metabolic process; enzyme linked receptor protein signaling pathway; transmembrane receptor protein tyrosine kinase signaling pathway; metabolic process; phosphate metabolic process

## References
PMID 15489334, PMID 17344846, PMID 15777695